Regulon: RutR regulon
Organism: Burkholderia xenovorans LB400
Source: RegPrecise 3
Regulator type: Transcription factor
Regulation mode: repressor (activator)
Size: 6 genes in 2 operons
Method: comparative genomics reconstruction; positions are relative to the first gene's start codon
Biological process: Pyrimidine utilization
Effector: Uracil
Regulator family: TetR
Regulator locus tag: Bxe_A1426
Regulog: RutR - Burkholderia

Regulated operons:
- pydC-pydX-pydA-pydP-pydB. Site: ACCTGTCCAACTGGACAGGA at -168 (score 6.6). Genes: pydC (Bxe_A1427): Beta-ureidopropionase (EC 3.5.1.6); pydX (Bxe_A1428): Pyridine nucleotide-disulphide oxidoreductase associated with reductive pyrimidine catabolism; pydA (Bxe_A1429): Dihydropyrimidine dehydrogenase [NADP+] (EC 1.3.1.2); Dihydroorotate dehydrogenase (EC 1.3.3.1); pydP (Bxe_A1430): Pyrimidine permease in reductive pathway; pydB (Bxe_A1431): Dihydropyrimidinase (EC 3.5.2.2).
- rutR. Site: TCCTGTCCAGTTGGACAGGT at -121 (score 6.7). Genes: rutR (Bxe_A1426): Transcriptional regulator RutR of pyrimidine catabolism, TetR family.
